Regulon: PyrR regulon
Organism: Corynebacterium glutamicum ATCC 13032
Source: RegPrecise 3
Regulator type: RNA regulatory element
Size: 6 genes in 1 operons
Method: comparative genomics reconstruction; positions are relative to the first gene's start codon
Biological process: Pyrimidine metabolism
Effector: PyrR
Regulator family: RF00515
Regulog: PyrR - Corynebacteriaceae

Regulated operons:
- pyrR-pyrB-pyrC-carA-carB-pyrF. Element: GACATCCTTTAACGG... at 11 (score 20.9). Genes: pyrR (cg1817): Uracil phosphoribosyltransferase (EC 2.4.2.9) / Pyrimidine operon regulatory protein PyrR; pyrB (cg1816): Aspartate carbamoyltransferase (EC 2.1.3.2); pyrC (cg1815): Dihydroorotase (EC 3.5.2.3); carA (cg1814): Carbamoyl-phosphate synthase small chain (EC 6.3.5.5); carB (cg1813): Carbamoyl-phosphate synthase large chain (EC 6.3.5.5); pyrF (cg1812): Orotidine 5'-phosphate decarboxylase (EC 4.1.1.23).
